Pathway figure: The regulatory unit of the glycolytic pathway composed of the fructose steps at the interface between the initial step of glucose trapping in the cell through phosphorylation and the conditioning of the glucose molecule for catabolism
Paper: A Fresh View of Glycolysis and Glucokinase Regulation: History and Current Status. Sigurd Lenzen. J Biol Chem. 2014 May 2;289(18):12189-12194. PMC4007419, FIGURE 1
Text mining of the figure suggests these Homo sapiens genes: PFKM, GRP, PRKN

Caption: The regulatory unit of the glycolytic pathway composed of the fructose steps at the interface between the initial step of glucose trapping in the cell through phosphorylation and the conditioning of the glucose molecule for catabolism. Several molecules in these fructose steps are regulatory in nature and determine the glycolytic flux rate. Regulatory proteins that inhibit glucokinase (GK) in pancreatic beta cells and the liver are encircled in green (midnolin and parkin) and blue (GRP), respectively. FBPase-2, which activates glucokinase in pancreatic beta cells and the liver, is encircled in red. Regulatory small molecules that are expressed only in the liver but not in pancreatic beta cells are printed in blue. +, activation; −, inhibition; −−, strong inhibition of target structures. HK, hexokinase; PP, pentose phosphate.
